An enzyme

Name of this enzyme: Transferred to 1.21.1.1
EC 1.22.1.1
Class: Oxidoreductases > Acting on halogen in donors > With NAD+ or NADP+ as acceptor

Comment:
- Transferred entry: iodotyrosine deiodinase. Now EC 1.21.1.1, iodotyrosine deiodinase

History:
- EC 1.22.1.1 created 2010, deleted 2015
